Organism: Drosophila melanogaster

Components:
U2af50 (Splicing factor U2AF 50 kDa subunit, UniProt Q24562)
U2af38 (Splicing factor U2af 38 kDa subunit, UniProt Q94535)

Evidence: biological system reconstruction evidence based on inference from background scientific knowledge used in manual assertion (ECO:0005547)
References: PMID 9632785

Complex: U2 small nuclear ribonucleoprotein auxiliary factor complex
Complex Portal accession: CPX-2302
Also called: U2 snRNP auxilary factor complex; U2AF complex

Ribonucleoprotein complex that recognizes an consensus AG-dinucleotide at the splice site junction and a preceding polypyrimidine tract and recruits the U2 small nuclear ribonucleoprotein particle (snRNP) of the spliceosome during the removal of intervening sequences (introns) separating protein-coding regions within pre-mRNAs. U2 snRNP defines the 3′ splice site.

Gene Ontology: pre-mRNA 3'-splice site binding (GO:0030628); U2AF complex (GO:0089701); poly-pyrimidine tract binding (GO:0008187); regulation of mRNA splicing, via spliceosome (GO:0048024); nucleus (GO:0005634)